Organism: not recorded

Reactions catalysed
2 all-trans-geranyl-geranyl diphosphate => prephytoene diphosphate + Pyrophosphate
prephytoene diphosphate => Pyrophosphate + Phytoene

Enzyme or complex: Phytoene synthase (Solyc01g005940.2) (Phytoene synthase, Solyc01g005940.2, UniProt K4ASG0)